glycerone kinase
Rhea reaction RHEA:15773

Enzyme classification: EC 2.7.1.29, glycerone kinase
Equation: dihydroxyacetone + ATP = dihydroxyacetone phosphate + ADP + H(+)
Left side:
- dihydroxyacetone: CHEBI:16016; formula C3H6O3, charge 0; SMILES O=C(CO)CO
- ATP [ATP(4−)]: CHEBI:30616; formula C10H12N5O13P3, charge -4; SMILES Nc1ncnc2c1ncn2[C@@H]1O[C@H](COP(=O)([O-])OP(=O)([O-])OP(=O)([O-])[O-])[C@@H](O)[C@H]1O
Right side:
- dihydroxyacetone phosphate [glycerone phosphate(2−)]: CHEBI:57642; formula C3H5O6P, charge -2; SMILES O=C(CO)COP(=O)([O-])[O-]
- ADP [ADP(3−)]: CHEBI:456216; formula C10H12N5O10P2, charge -3; SMILES Nc1ncnc2c1ncn2[C@@H]1O[C@H](COP(=O)([O-])OP(=O)([O-])[O-])[C@@H](O)[C@H]1O
- H(+) [hydron]: CHEBI:15378; formula H, charge 1; SMILES [H+]
Reaction SMILES (left to right): O=C(CO)CO.NC1=NC=NC2=C1N=CN2[C@@H]1O[C@H](COP(=O)([O-])OP(=O)([O-])OP(=O)([O-])[O-])[C@@H](O)[C@H]1O>>O=C(CO)COP(=O)([O-])[O-].NC1=NC=NC2=C1N=CN2[C@@H]1O[C@H](COP(=O)([O-])OP(=O)([O-])[O-])[C@@H](O)[C@H]1O.[H+]
Status: approved, chemically balanced.
Gene Ontology function: GO:0004371 glycerone kinase activity
Cross-references: MetaCyc GLYCERONE-KINASE-RXN; KEGG R01011

Enzymes curated in Swiss-Prot (13 proteins, 11 organisms):
- Citrobacter freundii: dhaK, Dihydroxyacetone kinase (P45510; experimental; PMID:12966101, PMID:7635824)
- Homo sapiens (Human): TKFC, Triokinase/FMN cyclase (Q3LXA3; experimental; PMID:32004446, PMID:4688871)
- Schizosaccharomyces pombe (strain 972 / ATCC 24843) (Fission yeast): dak1, Dihydroxyacetone kinase 1 (O13902; experimental; PMID:10091325); dak2, Dihydroxyacetone kinase 2 (O74215)
- Sus scrofa (Pig): TKFC, Triokinase/FMN cyclase (F1RKQ4; experimental; PMID:7831203)
- Bos taurus (Bovine): TKFC, Triokinase/FMN cyclase (Q58DK4)
- Dictyostelium discoideum (Social amoeba): dhak, Probable dihydroxyacetone kinase (Q55EE0)
- Komagataella pastoris (Yeast) (Pichia pastoris): DAK, Dihydroxyacetone kinase (O74192)
- Mus musculus (Mouse): Tkfc, Triokinase/FMN cyclase (Q8VC30)
- Pichia angusta (Yeast) (Hansenula polymorpha): DAK, Dihydroxyacetone kinase (O60017)
- Rattus norvegicus (Rat): Tkfc, Triokinase/FMN cyclase (Q4KLZ6)
- Saccharomyces cerevisiae (strain ATCC 204508 / S288c) (Baker's yeast): DAK2, Dihydroxyacetone kinase 2 (P43550); DAK1, Dihydroxyacetone kinase 1 (P54838)

Literature: PMID:4688871, PMID:12966101, PMID:16289032, PMID:7635824, PMID:7831203
